Synopsis of lysine monomethylation events involved in photosynthesis and carbon metabolism in SynechocystisA
Characterization of Lysine Monomethylome and Methyltransferase in Model Cyanobacterium Synechocystis sp. PCC 6803. Xiaohuang Lin, et al. Genomics Proteomics Bioinformatics. 2020 Jun;18(3):289-304. PMC7801250, F3

Synopsis of lysine monomethylation events involved in photosynthesis and carbon metabolism in SynechocystisA. Schematic illustration of monomethylated enzymes involved in photosynthesis. B. Schematic illustration of monomethylated enzymes involved in the pentose phosphate pathway, carbon fixation, glycolysis/gluconeogenesis, and citrate cycle. The identified monomethylated proteins were marked light red.

Possible Homo sapiens genes, matched automatically to the figure's text: MT-CYB, CP, FES, SDHB
